MNXR206491: reaction in the MetaNetX namespace

Reaction: S-adenosyl-L-homocysteine + Precorrin 6A + H(+) + acetate = S-adenosyl-L-methionine + Precorrin 5 + H2O
Mass and charge balanced.
Compounds:
- S-adenosyl-L-homocysteine (MNXM1102167; chebi:57856), C14H20N6O5S, charge 0, SMILES NC1=NC=NC2=C1N=CN2[C@@H]1O[C@H](CSCC[C@H]([NH3+])C(=O)[O-])[C@@H](O)[C@H]1O
- Precorrin 6A (MNXM1560730; vmhM:pre6a), C44H47N4O16, charge -7, SMILES C[C@]1(CCC(=O)[O-])C2=NC(=C1CC(=O)[O-])[C@]1(C)N/C(=C/C3=NC(=C(CCC(=O)[O-])[C@]3(C)CC(=O)[O-])C[C@]3(C)N=C(C2)C(CCC(=O)[O-])=C3CC(=O)[O-])[C@@H](CCC(=O)[O-])[C@]1(C)CC(=O)O
- H(+) (MNXM1; mnx:PROTON), H, charge 1, SMILES [H+]
- acetate (MNXM26; chebi:30089), C2H3O2, charge -1, SMILES CC(=O)[O-]
- S-adenosyl-L-methionine (MNXM1363767; chebi:59789), C15H23N6O5S, charge 1, SMILES C[S+](CC[C@H]([NH3+])C(=O)[O-])C[C@H]1O[C@@H](N2C=NC3=C2N=CN=C3N)[C@H](O)[C@@H]1O
- Precorrin 5 (MNXM1560729; vmhM:pre5), C45H46N4O17, charge -8, SMILES CC(=O)C12N/C(=C/C3=NC(=C(CCC(=O)[O-])[C@]3(C)CC(=O)[O-])C[C@]3(C)N=C(CC4=NC1=C(CC(=O)[O-])[C@@]4(C)CCC(=O)[O-])C(CCC(=O)[O-])=C3CC(=O)[O-])[C@@H](CCC(=O)[O-])[C@]2(C)CC(=O)[O-]
- H2O (WATER; mnx:WATER), H2O, charge 0, SMILES [H]O[H]

The same reaction in each source database:
- VMH R05219: Water + S-Adenosyl-L-methionine + Precorrin 5 => h + Acetate + S-Adenosyl-L-homocysteine + Precorrin 6A
